CTP biosynthesis via de novo pathway in Onion yellows phytoplasma (strain OY-M)

Class: Pyrimidine metabolism

Sub-pathway: UDP from UMP (UMPK route)
Step 1 of 1: Uridylate kinase, gene pyrH (PAM_167), UniProt Q6YR50, EC 2.7.4.22
  UMP + ATP = UDP + ADP [RHEA:24400]
  Regulation: Inhibited by UTP.
  Location: Cytoplasm
  Function: Catalyzes the reversible phosphorylation of UMP to UDP.
  Evidence for the pathway: by sequence model

Sub-pathway: CTP from UDP
Step 2 of 2: CTP synthase, gene pyrG (PAM_611), UniProt Q6YPW4, EC 6.3.4.2
  UTP + L-glutamine + ATP + H2O = CTP + L-glutamate + ADP + phosphate + 2 H(+) [RHEA:26426]
  L-glutamine + H2O = L-glutamate + NH4(+) [RHEA:15889]
  UTP + NH4(+) + ATP = CTP + ADP + phosphate + 2 H(+) [RHEA:16597]
  Regulation: Allosterically activated by GTP, when glutamine is the substrate; GTP has no effect on the reaction when ammonia is the substrate. The allosteric effector GTP functions by stabilizing the protein conformation that binds the tetrahedral intermediate(s) formed during glutamine hydrolysis. Inhibited by the product CTP, via allosteric rather than competitive inhibition.
  Evidence for the pathway: by sequence model
